postsynaptic density
Organism: Homo sapiens
Source: Ramilowski location, location

Members (13):
1. ANKS1B, ARHGAP32, CABP1, DLG4, DNM2, DTNBP1, HOMER2, LIN7A, LIN7B, LIN7C, MPDZ, NLGN4X, SEMA4C